Relations of Homo sapiens CT45A1 in Comparative Toxicogenomics Database, through Pathway Commons
Pathway Commons computed the links between genes from records about chemicals. Many just mean that two genes share a chemical or a treatment in the cited papers.

CT45A1 is affected by 4,4'-sulfonyldiphenol [PMID 31601247]; CGP 52608 [PMID 28238834]; aldehyde [PMID 25014914]; all-trans-retinoic acid [PMID 33167477]; benzo[a]pyrene [PMID 27901495]; butanal [PMID 26079696]; cadmium dichloride [PMID 18560533]; copper(II) sulfate [PMID 19549813]; fulvestrant [PMID 31601247]; pentanal [PMID 26079696]; propanal [PMID 26079696]; valproic acid [PMID 29154799].
CT45A1 is in a complex with RORA.